Reaction: UDP-3-O-(3OH-C10:0)-D-glucosamine (MNXM13214) + acetate (MNXM26) = UDP-3-O-(3OH-C10:0)-N-acetylglucosamine (MNXM13215) + H2O (WATER)
Not balanced or not checked.

The same reaction in each source database:
- ModelSEED: H2O + UDP-3-O-(3OH-C10:0)-N-acetylglucosamine = Acetate + UDP-3-O-(3OH-C10:0)-D-glucosamine

Names: UDP-3-0-acyl N-acetylglucosamine deacetylase; PA_UHGADA

Source identifiers: ModelSEED rxn13883
MetaNetX MNXR137796
